MNXR201289: reaction in the MetaNetX namespace

Reaction: N(6)-[(R)-lipoyl]-L-lysyl-[protein] (MNXM1090136) + 2-oxoadipate (MNXM263) = CO2 (MNXM13) + N(6)-[(R)-S(8)-glutaryldihydrolipoyl]-L-lysyl-[protein] (MNXM1563527)
Not balanced or not checked.
Compounds:
- N(6)-[(R)-lipoyl]-L-lysyl-[protein] (MNXM1090136; rheaG:10474)
- 2-oxoadipate (MNXM263; chebi:57499), C6H6O5, charge -2, SMILES O=C([O-])CCCC(=O)C(=O)[O-]
- CO2 (MNXM13; chebi:16526), CO2, charge 0, SMILES O=C=O
- N(6)-[(R)-S(8)-glutaryldihydrolipoyl]-L-lysyl-[protein] (MNXM1563527; rheaG:20093)

The same reaction in each source database:
- Rhea 69576: N(6)-[(R)-lipoyl]-L-lysyl-[protein] + 2-oxoadipate + H(+) = N(6)-[(R)-S(8)-glutaryldihydrolipoyl]-L-lysyl-[protein] + CO2
